One subsystem of iACB23LX: Novel high-quality model of A. baumannii ATCC 17978 (BioModels MODEL2309120001), a genome-scale metabolic model of Acinetobacter baumannii ATCC 17978: 35 reactions and 35 genes.

reaction | equation | compartment | EC | gene rule | PMID
Acetylornithine deacetylase | N2-Acetyl-L-ornithine + H2O => Acetate + Ornithine | cytosol | 3.5.1.14, 3.5.1.16 | YP_001085608.1 | -
Ornithine transacetylase | N2-Acetyl-L-ornithine + L-Glutamate <=> N-Acetyl-L-glutamate + Ornithine | cytosol | 2.3.1.35 | YP_001083758.1 | -
Acetylglutamate kinase | N-Acetyl-L-glutamate + ATP => N-Acetyl-L-glutamyl 5-phosphate + ADP | cytosol | 2.7.2.8 | YP_001083922.2 | -
N-acetyl-g-glutamyl-phosphate reductase | N-Acetyl-L-glutamate 5-semialdehyde + Nicotinamide adenine dinucleotide phosphate + Phosphate <=> N-Acetyl-L-glutamyl 5-phosphate + H+ + Nicotinamide adenine dinucleotide phosphate - reduced | cytosol | 1.2.1.38 | YP_001084942.1 | -
Aspartate kinase | L-Aspartate + ATP <=> 4-Phospho-L-aspartate + ADP | cytosol | 2.7.2.4 | YP_001084174.1 | -
Aspartate-semialdehyde dehydrogenase | L-Aspartate 4-semialdehyde + Nicotinamide adenine dinucleotide phosphate + Phosphate <=> 4-Phospho-L-aspartate + H+ + Nicotinamide adenine dinucleotide phosphate - reduced | cytosol | 1.2.1.11 | YP_001083484.1 | -
Dihydroxy-acid dehydratase (2,3-dihydroxy-3-methylbutanoate) | (R)-2,3-Dihydroxy-3-methylbutanoate => 3-Methyl-2-oxobutanoate + H2O | cytosol | 4.2.1.9 | YP_001084824.2 or YP_001084868.1 or YP_001086446.1 | -
2-isopropylmalate synthase | 3-Methyl-2-oxobutanoate + Acetyl-CoA + H2O => 3-Carboxy-3-hydroxy-4-methylpentanoate + Coenzyme A + H+ | cytosol | 2.3.3.13 | YP_001083529.1 | -
2-isopropylmalate hydratase | 2-Isopropylmaleate + H2O <=> 3-Carboxy-3-hydroxy-4-methylpentanoate | cytosol | 4.2.1.33 | - | -
Valine transaminase | 2-Oxoglutarate + L-Valine <=> 3-Methyl-2-oxobutanoate + L-Glutamate | cytosol | 2.6.1.42, 2.6.1.6 | YP_001086008.1 | -
2 aminoadipate transaminase | 2 Oxoadipate + L-Glutamate <=> L 2 Aminoadipate + 2-Oxoglutarate | cytosol | 2.6.1.39 | YP_001086428.1 | -
Acetylornithine transaminase | N2-Acetyl-L-ornithine + 2-Oxoglutarate <=> N-Acetyl-L-glutamate 5-semialdehyde + L-Glutamate | cytosol | 2.6.1.11 | YP_001084965.1 | -
N-acetylglutamate synthase | Acetyl-CoA + L-Glutamate => N-Acetyl-L-glutamate + Coenzyme A + H+ | cytosol | 2.3.1.1 | YP_001083128.1 or YP_001083758.1 | -
L-alanine transaminase | 2-Oxoglutarate + L-Alanine <=> L-Glutamate + Pyruvate | cytosol | 2.6.1.2 | YP_001084498.1 | -
Aspartate transaminase | 2-Oxoglutarate + L-Aspartate <=> L-Glutamate + Oxaloacetate | cytosol | 2.6.1.1 | YP_001084498.1 or YP_001085528.1 or YP_001086361.1 | -
Isoleucine transaminase | 2-Oxoglutarate + L-Isoleucine <=> (S)-3-Methyl-2-oxopentanoate + L-Glutamate | cytosol | 2.6.1.42 | YP_001085912.2 | -
Leucine transaminase | 2-Oxoglutarate + L-Leucine <=> 4-Methyl-2-oxopentanoate + L-Glutamate | cytosol | 2.6.1.42, 2.6.1.6, 2.6.1.67 | YP_001085912.2 | -
Phenylalanine transaminase | 2-Oxoglutarate + L-Phenylalanine <=> L-Glutamate + Phenylpyruvate | cytosol | 2.6.1.1, 2.6.1.5, 2.6.1.57, 2.6.1.9 | YP_001083168.1 or YP_001083734.1 or YP_001084498.1 or YP_001085022.1 or YP_001085528.1 or YP_001086361.1 | -
Tyrosine transaminase | 2-Oxoglutarate + L-Tyrosine <=> 3-(4-Hydroxyphenyl)pyruvate + L-Glutamate | cytosol | 2.6.1.1, 2.6.1.5, 2.6.1.57, 2.6.1.9 | YP_001083168.1 or YP_001083734.1 or YP_001084498.1 or YP_001085022.1 or YP_001085528.1 or YP_001086361.1 | -
Tyrosine transaminase  irreversible | 3-(4-Hydroxyphenyl)pyruvate + L-Glutamate => 2-Oxoglutarate + L-Tyrosine | cytosol | 2.6.1.1, 2.6.1.5, 2.6.1.57, 2.6.1.9 | YP_001083168.1 or YP_001083734.1 or YP_001085528.1 | -
DABAAT | L-2,4-Diaminobutanoate + 2-Oxoglutarate => L-Aspartate 4-semialdehyde + L-Glutamate | cytosol | 2.6.1.76 | YP_001085474.1 | -
Isocitrate dehydrogenase (NADP) | Isocitrate + Nicotinamide adenine dinucleotide phosphate <=> 2-Oxoglutarate + CO2 + Nicotinamide adenine dinucleotide phosphate - reduced | cytosol | 1.1.1.42 | YP_001085495.1 or YP_001085497.1 | -
Citrate synthase | Acetyl-CoA + H2O + Oxaloacetate => Citrate + Coenzyme A + H+ | cytosol | 2.3.3.1, 2.3.3.16, 2.3.3.3 | YP_001085725.1 | -
Aconitate hydratase | Citrate <=> Isocitrate | cytosol | 4.2.1.3 | YP_001083171.2 or YP_001083613.1 or YP_001085155.1 | -
Aconitase (half-reaction A, Citrate hydro-lyase) | Citrate <=> Cis-Aconitate + H2O | cytosol | 4.2.1.3 | - | -
Aconitase (half-reaction B, Isocitrate hydro-lyase) | Cis-Aconitate + H2O => Isocitrate | cytosol | 4.2.1.3 | YP_001085156.1 | -
2-aceto-2-hydroxybutanoate synthase | 2-Oxobutanoate + H+ + Pyruvate => (S)-2-Aceto-2-hydroxybutanoate + CO2 | cytosol | 2.2.1.6 | YP_001083992.1 or (YP_001083598.1 and YP_001083599.1) | -
Acetolactate synthase | H+ + 2 Pyruvate => (S)-2-Acetolactate + CO2 | cytosol | 2.2.1.6 | YP_001083992.1 or (YP_001083598.1 and YP_001083599.1) | -
Dihydroxy-acid dehydratase (2,3-dihydroxy-3-methylpentanoate) | (R)-2,3-Dihydroxy-3-methylpentanoate => (S)-3-Methyl-2-oxopentanoate + H2O | cytosol | 4.2.1.9 | YP_001084824.2 or YP_001084868.1 or YP_001086446.1 | -
3-isopropylmalate dehydrogenase | 3-Carboxy-2-hydroxy-4-methylpentanoate + Nicotinamide adenine dinucleotide => 3-Carboxy-4-methyl-2-oxopentanoate + H+ + Nicotinamide adenine dinucleotide - reduced | cytosol | 1.1.1.85 | YP_001083477.2 | -
2-Oxo-4-methyl-3-carboxypentanoate decarboxylation | 3-Carboxy-4-methyl-2-oxopentanoate + H+ => 4-Methyl-2-oxopentanoate + CO2 | cytosol | 1.1.1.85 | none (spontaneous) | -
3-isopropylmalate dehydratase | 3-Carboxy-2-hydroxy-4-methylpentanoate <=> 2-Isopropylmaleate + H2O | cytosol | 4.2.1.33 | - | -
(R)-2-Methylmalate hydro-lyase (2-methylmaleate-forming) | (R)-2-Methylmalate; <=> Citracona_c + H2O | cytosol | - | YP_001083474.1 or YP_001083475.1 | -
3-methylmalate hydratase | Citracona_c + H2O <=> D-erythro-3-Methylmalate + 2 H+ | cytosol | 4.2.1.35 | YP_001083474.1 or YP_001083475.1 | -
(2R,3S)-3-isopropylmalate hydro-lyase (2-isopropylmaleate-forming) | 3-Carboxy-2-hydroxy-4-methylpentanoate => 3-Carboxy-3-hydroxy-4-methylpentanoate | cytosol | - | YP_001083474.1 or YP_001083475.1 | -

Subsystem: 2-Oxocarboxylic acid metabolism